Ortholog: osmoprotectant transport system permease protein
KEGG ortholog K05846
Symbol: opuBD

Pathways:
ABC transporters (map02010)

Functional classification:
KEGG Orthology (KO) > Brite Hierarchies > Protein families: signaling and cellular processes > Transporters
Transporters > ABC transporters, prokaryotic type > Mineral and organic ion transporters > Osmoprotectant transporter

Genes in model organisms:
Escherichia coli K-12 MG1655: yehW, yehY
Bacillus subtilis subsp. subtilis 168: opuBD, opuBB, opuCD, opuCB
Mycobacterium tuberculosis H37Rv: proZ, proW
Pseudomonas aeruginosa PAO1: PA3888, PA3890

Cross-references:
COG: COG1174
TC: 3.A.1.12

References:
Lin Y and Hansen JN. Characterization of a chimeric proU operon in a subtilin-producing mutant of Bacillus subtilis 168. J Bacteriol 177:6874-80 (1995) PMID:7592481
Kappes RM et al. Three transport systems for the osmoprotectant glycine betaine operate in Bacillus subtilis: characterization of OpuD. J Bacteriol 178:5071-9 (1996) PMID:8752321
Kappes RM et al. Two evolutionarily closely related ABC transporters mediate the uptake of choline for synthesis of the osmoprotectant glycine betaine in Bacillus subtilis. Mol Microbiol 32:203-16 (1999) doi:10.1046/j.1365-2958.1999.01354.x
